MNXR193490: reaction in the MetaNetX namespace

Reaction: GDP (MNXM1103285) + alpha-D-Col-(1->3)-alpha-D-Glc-(1->4)-alpha-D-Gal-(1->3)-alpha-D-GlcNAc-PP-Und (MNXM1132521) + H(+) (MNXM1) = alpha-D-Glc-(1->4)-alpha-D-Gal-(1->3)-alpha-D-GlcNAc-diphospho-ditrans,octacis-undecaprenol (MNXM1132520) + GDP-beta-L-colitose (MNXM18026)
Mass and charge balanced.
Compounds:
- GDP (MNXM1103285; chebi:58189), C10H12N5O11P2, charge -3, SMILES NC1=NC2=C(N=CN2[C@@H]2O[C@H](COP(=O)([O-])OP(=O)([O-])[O-])[C@@H](O)[C@H]2O)C(=O)N1
- alpha-D-Col-(1->3)-alpha-D-Glc-(1->4)-alpha-D-Gal-(1->3)-alpha-D-GlcNAc-PP-Und (MNXM1132521; metacycM:CPD-23780), C81H133NO25P2, charge -2, SMILES CC(=O)N[C@H]1[C@@H](OP(=O)([O-])OP(=O)([O-])OC/C=C(/C)CC/C=C(/C)CC/C=C(/C)CC/C=C(/C)CC/C=C(/C)CC/C=C(/C)CC/C=C(/C)CC/C=C(/C)CC/C=C(\C)CC/C=C(\C)CCC=C(C)C)O[C@H](CO)[C@@H](O)[C@@H]1O[C@H]1O[C@H](CO)[C@H](O[C@H]2O[C@H](CO)[C@@H](O)[C@H](O[C@H]3O[C@@H](C)[C@@H](O)C[C@@H]3O)[C@H]2O)[C@H](O)[C@H]1O
- H(+) (MNXM1; mnx:PROTON), H, charge 1, SMILES [H+]
- alpha-D-Glc-(1->4)-alpha-D-Gal-(1->3)-alpha-D-GlcNAc-diphospho-ditrans,octacis-undecaprenol (MNXM1132520; metacycM:CPD-23779), C75H123NO22P2, charge -2, SMILES CC(=O)N[C@H]1[C@@H](OP(=O)([O-])OP(=O)([O-])OC/C=C(/C)CC/C=C(/C)CC/C=C(/C)CC/C=C(/C)CC/C=C(/C)CC/C=C(/C)CC/C=C(/C)CC/C=C(/C)CC/C=C(\C)CC/C=C(\C)CCC=C(C)C)O[C@H](CO)[C@@H](O)[C@@H]1O[C@H]1O[C@H](CO)[C@H](O[C@H]2O[C@H](CO)[C@@H](O)[C@H](O)[C@H]2O)[C@H](O)[C@H]1O
- GDP-beta-L-colitose (MNXM18026; chebi:73932), C16H23N5O14P2, charge -2, SMILES C[C@@H]1O[C@H](OP(=O)([O-])OP(=O)([O-])OC[C@H]2O[C@@H](N3C=NC4=C3N=C(N)NC4=O)[C@H](O)[C@@H]2O)[C@@H](O)C[C@@H]1O
EC numbers: 2.4.1

The same reaction in each source database:
- MetaCyc RXN-21880: GDP-beta-colitose + alpha-D-Glc-(1->4)-alpha-D-Gal-(1->3)-alpha-D-GlcNAc-diphospho-ditrans,octacis-undecaprenol => GDP + alpha-D-Col-(1->3)-alpha-D-Glc-(1->4)-alpha-D-Gal-(1->3)-alpha-D-GlcNAc-PP-Und + H+
